Regulog: SinR - Bacillales
Species: Bacillales
Database: RegPrecise 3
Biological process: Biofilm formation
Effector: SinI, antirepressor protein
Regulator family: XRE
Regulator type: Transcription factor
Regulation mode: repressor
Genomes: Oceanobacillus iheyensis HTE831 (2 genes); Bacillus subtilis subsp. subtilis str. 168 (19 genes); Bacillus cereus ATCC 14579 (2 genes); Bacillus halodurans C-125 (2 genes); Bacillus licheniformis DSM 13 (19 genes); Bacillus pumilus SAFR-032 (17 genes); Bacillus amyloliquefaciens FZB42 (19 genes)
Most common sites: GTTCTTTTTAAAGAAC, GTTCTTTAAAGAGAAC, GTTCTTTAAAAAGAAC, GTTCTTTATAAAGAAC, GTTCTCTAAAGAGAAC, GTTCTCTTTAGAGAAC

Regulated gene orthologs, most conserved first:
- sipW (Signal peptidase SipW (EC 3.4.21.89), required for TasA secretion): 6 of 7 genomes (BSU24630, BC1278, BH2130, BLi02638, BPUM_2195, RBAM_022950)
- tasA (Stationary phase secreted protein TasA, major protein component of biofilm matrix): 5 of 7 genomes (OB2528, BSU24620, BLi02637, BPUM_2194, RBAM_022940)
- yqxM (Lipoprotein for biofilm formation): 5 of 7 genomes (BSU24640, BH2131, BLi02639, BPUM_2196, RBAM_022960)
- epsA (Possible capsular polysaccharide biosynthesis protein): 4 of 7 genomes (BSU34370, BLi03694, BPUM_3083, RBAM_031670)
- epsB (Capsular polysaccharide biosynthesis protein): 4 of 7 genomes (BSU34360, BLi03693, BPUM_3082, RBAM_031660)
- epsC (Capsular polysaccharide biosynthesis protein): 4 of 7 genomes (BSU34350, BLi03692, BPUM_3081, RBAM_031650)
- epsD (Putative glycosyltransferase): 4 of 7 genomes (BSU34340, BLi03691, BPUM_3080, RBAM_031640)
- epsE (Family II glycosyltransferase/flagellar clutch): 4 of 7 genomes (BSU34330, BLi03690, BPUM_3079, RBAM_031630)
- epsF (Putative glycosyltransferase): 4 of 7 genomes (BSU34320, BLi03689, BPUM_3078, RBAM_031620)
- epsG (Putative transmembrane protein): 4 of 7 genomes (BSU34310, BLi03688, BPUM_3077, RBAM_031610)
- epsH (Glycosyltransferase): 4 of 7 genomes (BSU34300, BLi03687, BPUM_3076, RBAM_031600)
- epsI (Putative pyruvyl transferase): 4 of 7 genomes (BSU34290, BLi03686, BPUM_3075, RBAM_031590)
- epsK (Uncharacterized membrane protein): 4 of 7 genomes (BSU34265, BLi03684, BPUM_3074, RBAM_031570)
- epsL (Sugar transferase): 4 of 7 genomes (BSU34250, BLi03683, BPUM_3073, RBAM_031560)
- epsM (Putative O-acetyltransferase involved in pellicle formation): 4 of 7 genomes (BSU34240, BLi03682, BPUM_3072, RBAM_031550)
- epsN (Putative pyridoxal phosphate-dependent aminotransferase): 4 of 7 genomes (BSU34230, BLi03681, BPUM_3071, RBAM_031540)
- slr (Transcriptional repressor of cell separation and motility/antirepressor of SinR): 4 of 7 genomes (BSU34380, BLi03695, BPUM_3084, RBAM_031680)
- epsJ (Putative glycosyltransferase involved in pellicle formation): 3 of 7 genomes (BSU34280, BLi03685, RBAM_031580)
- epsO (Putative pyruvyl transferase): 3 of 7 genomes (BSU34220, BLi03680, RBAM_031530)
- cotN (Secreted and spore coat-associated protein 3, similar to biofilm matrix component TasA and to camelysin): 2 of 7 genomes (OB2529, BC1279)
